Pathway figure: Sterol intermediates biosynthesis in Mycobacterium
Paper: Divergent Conversion Efficiencies of Mycobacterium sp. 191574 for Various Phytosterols and Their Underlying Mechanisms. Zifu Ni, et al. Biomolecules. 2025 Nov;15(11). PMC12650333, F3

Caption: Pathway of sterol intermediates biosynthesis in Mycobacterium. Different frames represent different reaction processes, in which the purple frame represents the second cycle of β-oxidation. The light blue shaded area highlights the β-sitosterol conversion pathway, and the dark blue shaded area represents the predicted stigmasterol conversion pathway
